cryabb (ZFIN:ZDB-GENE-040718-419)
Organism: Danio rerio
Type: Gene Ontology causal activity model

Annotated activities:
- cryabb acts causally upstream of or within myofibril assembly [mutant phenotype: PMID 25866181]
- cryabb acts causally upstream of or within skeletal muscle tissue development [mutant phenotype: PMID 25866181]
- cryabb acts causally upstream of or within heart contraction [mutant phenotype: PMID 25866181]
- cryabb acts causally upstream of or within locomotory behavior [mutant phenotype: PMID 25866181]
- cryabb has unfolded protein holdase activity [direct assay: PMID 16420472]
Other statements:
- cryabb has no recorded location [no data found: GO_REF:0000015]